Possible Homo sapiens genes, matched automatically to the figure's text: GABPA, NFE2L2, IKBKG, CHUK, IKBKB, IKBKE, TBK1, NFKBIA, NFKB1, IL6, TF, SERPINE1, TNF, IL1B, SLC25A10

Caption: Schematic diagram of the role of MSC-Exos in Nrf2 pathway activation and NF-κB pathway inhibition. MSC-Exos mitigate inflammation and the coagulation cascade through activation of the Nrf2 pathway and inhibition of the NF-κB pathway
Paper: Prospective Application of Mesenchymal Stem Cell-Derived Exosomes in the Treatment of Disseminated Intravascular Coagulation. Chengran Wang, et al. Int J Nanomedicine. 2024;19(NA). PMC11577934, F3
Pathway figure: Role of MSC-Exos in Nrf2 pathway activation and NFKB pathway inhibition
